Kulyashov2020 - Genome-Scale Metabolic Model for Geobacillus icigianus (BioModels BIOMD0000001091): Phenylalanine, tyrosine and tryptophan biosynthesis
Organism: Geobacillus icigianus
22 reactions and 33 genes.
The model assigns no subsystems; reactions are grouped by the KEGG pathway of their KEGG reaction, so a group may be only a fragment of its pathway.

reaction | equation | compartment | EC | gene rule | PMID
SHKK: ATP:shikimate 3-phosphotransferase | ATP + Shikimate ⇌ ADP + H+ + 3-phosphoshikimate | cytosol | 2.7.1.71 | EP10_05925 or KFX34813.1 | -
PSCVTi: Phosphoenolpyruvate:3-phosphoshikimate 5-O-(1-carboxyvinyl)-transferase | Phosphoenolpyruvate + 3-phosphoshikimate ⇌ 5-O--1-Carboxyvinyl-3-phosphoshikimate + Phosphate | cytosol | 2.5.1.19 | EP10_12390 | -
CHORS: 5-O-(1-Carboxyvinyl)-3-phosphoshikimate phosphate-lyase (chorismate-forming) | 5-O--1-Carboxyvinyl-3-phosphoshikimate → Chorismate + Phosphate | cytosol | 4.2.3.5 | EP10_12335 and KFX32672.1 | -
ANS: Chorismate pyruvate-lyase (amino-accepting) | Chorismate + L-Glutamine → Anthranilate + L-Glutamate + H+ + Pyruvate | cytosol | 4.1.3.27 | EP10_14940 and EP10_12350 | -
ANPRT: N-(5-Phospho-D-ribosyl)anthranilate:pyrophosphate phosphoribosyl-transferase | Anthranilate + PRPP → H+ + PPi + N-5-phosphoribosyl-anthranilate | cytosol | 2.4.2.18 | EP10_12355 and KFX32676.1 | -
PRAI: N-(5-Phospho-beta-D-ribosyl)anthranilate ketol-isomerase | N-5-phosphoribosyl-anthranilate ⇌ 1-(2-carboxyphenylamino)-1-deoxyribulose 5-phosphate | cytosol | 5.3.1.24 | EP10_12365 | -
R03508: 1-(2-Carboxyphenylamino)-1-deoxy-D-ribulose-5-phosphate carboxy-lyase(cyclizing) | 1-(2-carboxyphenylamino)-1-deoxyribulose 5-phosphate + H+ → Indoleglycerol phosphate + CO2 + H2O | cytosol | 4.1.1.48 | KFX32677.1 and EP10_12360 | -
TRPS3r: (1S,2R)-1-C-(indol-3-yl)glycerol 3-phosphate D-glyceraldehyde-3-phosphate-lyase | Indoleglycerol phosphate ⇌ Glyceraldehyde3-phosphate + indol | cytosol | 4.1.2.8, 4.2.1.20 | (EP10_12375 and EP10_12370) or EP10_09510 | -
TRPS2: L-serine hydro-lyase (adding indole; L-tryptophan-forming) | indol + L-Serine → H2O + L-Tryptophan | cytosol | 4.2.1.122, 4.2.1.20 | (EP10_12375 and EP10_12370) or EP10_09510 | -
TRPS1r: L-serine hydro-lyase [adding 1-C-(indol-3-yl)glycerol 3-phosphate; L-tryptophan and glyceraldehyde-3-phosphate-forming] | Indoleglycerol phosphate + L-Serine → Glyceraldehyde3-phosphate + H2O + L-Tryptophan | cytosol | 4.2.1.20 | (EP10_12375 and EP10_12370) or EP10_09510 | -
ARO9_2: L-tyrosine:2-oxoglutarate aminotransferase | 2-Oxoglutarate + L-Tyrosine ⇌ p-hydroxyphenylpyruvate + L-Glutamate | cytosol | 2.6.1.9, 2.6.1.1, 2.6.1.57, 2.6.1.5 | (KFX34161.1 and EP10_07505) or (KFX32681.1 and EP10_12380) | -
PHETA1: L-Phenylalanine:2-oxoglutarate aminotransferase | 2-Oxoglutarate + L-Phenylalanine ⇌ L-Glutamate + Phenylpyruvate | cytosol | 2.6.1.57, 2.6.1.1, 2.6.1.9, 2.6.1.5, 2.6.1.58 | KFX32681.1 and EP10_12380 | -
CH_or_M: Chorismate pyruvatemutase | Chorismate → Prephenate | cytosol | 5.4.99.5 | EP10_12345 or (KFX31793.1 and KFX32674.1) | -
U52: Prephenate:NAD+ oxidoreductase(decarboxylating) | NAD + Prephenate → p-hydroxyphenylpyruvate + CO2 + NADH | cytosol | 1.3.1.12 | EP10_12385 and KFX32682.1 | -
TYR1: Prephenate:NADP+ oxidoreductase(decarboxylating) | NADP + Prephenate → p-hydroxyphenylpyruvate + CO2 + NADPH | cytosol | 1.3.1.13 | EP10_12385 and KFX32682.1 | -
PPNDH: prephenate hydro-lyase (decarboxylating; phenylpyruvate-forming) | H+ + Prephenate → CO2 + H2O + Phenylpyruvate | cytosol | 4.2.1.51, 4.2.1.91 | KFX33246.1 and EP10_09310 | -
R01731: L-arogenate:2-oxoglutarate aminotransferase | Pretyrosine + Oxaloacetate ⇌ L-Aspartate + Prephenate | cytosol | 2.6.1.57, 2.6.1.78 | EP10_12380 | -
ANS2: chorismate pyruvate-lyase (amino-accepting; anthranilate-forming) | Chorismate + NH3 → Anthranilate + H2O + H+ + Pyruvate | cytosol | 4.1.3.27 | EP10_14940 and EP10_12350 | -
SHK3Dr: Shikimate:NADP+ 3-oxidoreductase | NADP + Shikimate ⇌ 3-Dehydroshikimate + H+ + NADPH | cytosol | 1.1.1.25, 1.1.1.282 | EP10_06655 or KFX34399.1 | -
DDPA: Phosphoenolpyruvate:D-erythrose-4-phosphate C-(1-carboxyvinyl)transferase (phosphate hydrolysing, 2-carboxy-2-oxoethyl-forming) | D-Erythrose4-phosphate + H2O + Phosphoenolpyruvate → DAHP + Phosphate | cytosol | 4.1.2.15, 2.5.1.54 | EP10_13925 | -
ARO1_1: 2-Dehydro-3-deoxy-D-arabino-heptonate 7-phosphate phosphate-lyase (cyclyzing) | DAHP → 5-Dehydroquinate + Phosphate | cytosol | 4.2.3.4 | KFX32673.1 and EP10_12340 | -
ARO1_2: 3-Dehydroquinate hydro-lyase | 5-Dehydroquinate → 3-Dehydroshikimate + H2O | cytosol | 4.2.1.10 | EP10_05920 or KFX34812.1 | -